# Arachidonic acid metabolism (PW000759, ec00590)

Organism: Escherichia coli K-12 MG1655
Source: ECMDB

## Proteins
Gamma-glutamyltranspeptidase (ggt, b3447, P18956); Vitamin B12 transport periplasmic protein BtuE (btuE, b1710, P06610)

## Metabolites
5(S)-Hydroperoxyeicosatetraenoic acid; Glutathione; Glutathione disulfide; Hydrogen peroxide; Water